O-methyltransferase
KEGG ortholog K21189
Symbol: mdpC6
EC: 2.1.1.-

[Pathways]
  Biosynthesis of enediyne antibiotics (map01059)
